proline betaine degradation I

Organisms with evidence: Paracoccus denitrificans PD1222, Pelagibaca bermudensis HTCC2601, Rhodobacter sphaeroides 2.4.1, Sinorhizobium meliloti 1021, Sinorhizobium meliloti Rm2011Inferred from experiment [Goldmann91]
Source: MetaCyc

Reaction steps:
1. D-proline betaine <=> L-proline betaine (EC 5.1.1.22; RXN-15941)
   enzyme: L-proline betaine racemase [Salipiger bermudensis HTCC2601], encoded by hpbD (R2601_01638)
   enzyme: L-proline betaine racemase [Paracoccus denitrificans], encoded by hpbD (Pden_1187)
2. L-proline betaine + NAD(P)H + oxygen + H+ => N-methyl-L-proline + formaldehyde + NAD(P)+ + H2O (EC 1.14.13.247; R501-RXN)
   enzyme: L-proline betaine N-demethylase [Sinorhizobium meliloti], encoded by stc4 (RA0401) + stc3 (RA0402) + stc2 (RA0400); cofactors: a Rieske [2Fe-2S] iron-sulfur cluster
3. N-methyl-L-proline + oxygen + H2O => L-proline + formaldehyde + hydrogen peroxide (EC 1.5.3.-; R502-RXN)
   enzyme: N-methy-L-proline N-demethylase [Sinorhizobium meliloti], encoded by stcD (RB1010)
   enzyme: N-methyl-L-proline N-demethylase [Paracoccus denitrificans], encoded by hpbA (A1B1A8)

Genes (6): hpbD, stc4, stc3, stc2, stcD, hpbA

Identifier: P561-PWY
Synonyms: stachydrine catabolism; stachydrine degradation; L-proline betaine catabolism
Pathway class: L-Proline Betaine Degradation
Expected taxonomic range: Pseudomonadota
References: PMID 10689197, 22224443, 24520058, 9758825, 3290197, 24056934

Summary:
Betaines are quarternary ammonium derivatives of amino acids produced by plants and marine algae that can serve as osmoprotectants. L-proline betaine, known as stachydrine or N,N-dimethyl L-proline, can be used by Sinorhizobium meliloti as a carbon and nitrogen source and as an osmoprotectant [Goldmann91]. In the absence of osmotic stress, Sinorhizobium meliloti can degrade L-proline betaine, whereas L-proline betaine degradation in osmotically stressed cells is strongly reduced, resulting in accumulation of the osmoprotectant [Gloux89].

L-proline betaine (stachydrine) is proposed to undergo two sequential demethylations, the first demethylation produces N-methyl-L-proline (monomethyl L-proline) and the subsequent demethylation produces L-proline, which then enters general metabolism [PMID 10689197, 9758825], or is further catabolized as shown in the pathway link [PMID 24520058]. The degradation of L-proline betaine is similar to glycine betaine degradation (see pathway glycine betaine degradation I), which also involves two sequential demethylations and produces monomethyl glycine [PMID 3290197]. The initial demethylation of L-proline betaine is proposed to be catalyzed by a Rieske type iron-sulfur monooxygenase system, similar to those involved in aromatic hydrocarbon degradation [PMID 10689197]. The second demethylation step is proposed to be catalyzed by an enzyme showing homology to oxidoreductase flavoproteins [PMID 9758825].

The stc2, stc3, and stc4 genes, which appear to encode the monooxygenase system that catalyzes the initial demethylation of L-proline betaine, are intermingled with the nodulation and nitrogen fixation function on the symbiotic plasmid, pSym [Goldmann94]. The stc2, stc3, and stc4 genes appear to have a functional role in nodulation, as stc- mutants exhibited delayed and reduced nodulations [Goldmann94]. However, the stc genes do not appear to be regulated by the nod gene regulatory system, since the stc genes are inducible when nodD functions are inactivated and they are transcribed in the opposite direction of the nod genes [Goldmann94].

The stcD gene, which appears to encode the oxidoreductase flavoprotein that catalyzes the second demethylation, is not located on the pSym plasmid [PMID 9758825], unlike the stc2, stc3, and stc4 genes.

In later work using Sinorhizobium meliloti 1021 the stc2, stc3 and stc4 genes were shown to encode the components of stachydrine demethylase, a Rieske-type demethylase that catalyzes quaternary ammonium oxidative demethylation. The stcD-encoded flavin-dependent oxygenase catalyzes the second reaction [PMID 22224443].

More recently, further support for this pathway has been obtained using genome context and in silico docking methods, and enzyme assays. The presence of hydroxyproline betaine 2-epimerase/proline betaine racemase encoded by gene hpbD allows Paracoccus denitrificans PD1222 and Pelagibaca bermudensis HTCC2601 to utilize both L-proline betaine and D-proline betaine, as well as trans-4-hydroxy-L-proline betaine and cis-4-hydroxy-D-proline betaine as carbon and nitrogen sources in low salt environments [PMID 24056934, 24520058].

In Paracoccus denitrificans PD1222 and Rhodobacter sphaeroides 2.4.1 the L-proline betaine catabolic pathway was shown to be repressed under osmotic stress or cold stress conditions and evidence for its transcriptional regulation was presented [PMID 24520058].
